SPy1285 regulon
Streptococcus equi subsp. zooepidemicus MGCS10565, RegPrecise 3

Biological process: Transport
Regulator family: GntR/Others
Regulator locus tag: Sez_0879
Regulog: SPy1285 - Streptococcaceae
Regulator type: Transcription factor
Regulation mode: repressor
Size: 10 genes in 3 operons
Method: comparative genomics reconstruction; positions are relative to the first gene's start codon

Regulated operons:
Operon SPy1285-SPy1286-SPy1287
  Site: TTGTATCATTTAATTAGTACAA at -58 (score 6.8)
  SPy1285 (Sez_0879): Predicted transcriptional regulator, GntR family
  SPy1286 (Sez_0878): Predicted ABC transporter, ATP-binding protein 1
  SPy1287 (Sez_0877): Predicted ABC transporter, ATP-binding protein 2
Operon SAG0279-SAG0280-SAG0280-SAG0281
  Site: TTGTATTAGCGTAAACGTACAA at -39 (score 4.5)
  SAG0279 (Sez_1597): hypothetical protein
  SAG0280 (Sez_1596): ABC-type multidrug transport system, ATPase component
  SAG0280 (Sez_1595): ABC-type multidrug transport system, ATPase component
  SAG0281 (Sez_1594): ABC transporter permease protein
Operon SPy0836-SPy0837-SPy0838
  Site: TTGTCTTAAAAAAATAGTACAA at -37 (score 6.2)
  SPy0836 (Sez_1122): Predicted ABC transporter, periplasmic protein
  SPy0837 (Sez_1121): Predicted ABC transporter, ATP-binding protein
  SPy0838 (Sez_1120): Predicted ABC transporter, permease protein
